Caption: Brimonidine is a medication prescribed for the management of open-angle glaucoma and ocular hypertension. The illustration depicts its molecular mechanism of action in the ciliary epithelium. In essence, brimonidine reduces the production of aqueous humor while simultaneously enhancing its drainage from the eye via the uveoscleral outflow pathway (↑—increase, ↓—decrease)
Paper: Brimonidine Beyond a Single Specialty: Pharmacological Profile, Dermatologic Applications, and Advances in Drug Delivery Systems. Weronika Jóźwiak, et al. Int J Mol Sci. 2026 Feb;27(3). PMC12898228, F2
Pathway figure: Brimonidine is a medication prescribed for the management of open-angle glaucoma and ocular hypertension
